PROX1 (prospero homeobox 1)
Signalling relations curated in SPIKE. Organism: Homo sapiens.

Upstream: PAX6 activates (+) PROX1 by transcription regulation. In the lens placode [Ashery-Padan 2000, PMID 11069887]
Downstream: PROX1 inhibits (-) GFI1 by translational regulation [Kirjavainen 2008, PMID 18652815]
Downstream: PROX1 inhibits (-) ATOH1 by transcription regulation [Kirjavainen 2008, PMID 18652815]
Interacts with: HNF4A [PMID 16488887]; HDAC3 (IP) [PMID 18948102]; SUMO1 (IP) [PMID 18948102]